MNXR116234: reaction in the MetaNetX namespace

Reaction: 6 an oxidized putidaredoxin [iron-sulfur] cluster (MNXM12543) + chloroform (MNXM5083) + chloride (MNXM735978) + 2 H2O (WATER) = 6 a reduced putidaredoxin [iron-sulfur] cluster (MNXM163571) + 5 H(+) (MNXM1) + tetrachloromethane (MNXM3103) + O2 (MNXM735438)
Mass and charge balanced.
EC numbers: 1.14.15

The same reaction in each source database:
- MetaCyc R525-RXN: carbon tetrachloride + 6 a reduced putidaredoxin [iron-sulfur] cluster + 5 H+ + dioxygen => chloroform + chloride + 6 an oxidized putidaredoxin [iron-sulfur] cluster + 2 H2O
- ModelSEED rxn42465: O2 + 5 H+ + Tetrachloromethane + 6 Reduced-Putidaredoxins = 2 H2O + Cl- + Chloroform + 6 Oxidized-Putidaredoxins
